Text mining of the figure suggests these Homo sapiens genes: RHEB, TSC1, TSC2, MTOR, TFE3, TRAF6, TFEB, CTSK
Text mining of the figure suggests these Mus musculus genes: Rheb, Tsc1, Tsc2, Mtor, Tfe3, Traf6, Tfeb, Ctsk

Caption: Schematic illustration showing the different mechanisms leading to CTSK expression. Mainly involved in the mTOR signaling pathway, TSC mutations or TFE3 rearrangements or TFEB amplification, which made a vital contribution.
Paper: Cathepsin K: A Versatile Potential Biomarker and Therapeutic Target for Various Cancers. Die Qian, et al. Curr Oncol. 2022 Aug;29(8):5963-5987. PMC9406569, F4
Pathway figure: Cathepsin K: A Versatile Potential Biomarker and Therapeutic Target for Various Cancers
